GZMA: innate immunity interactions
Curated in InnateDB. Organism: Homo sapiens.

A2M interacts with GZMA (physical association). coimmunoprecipitation, PMID 10666226
APEX1 interacts with GZMA (physical association). coimmunoprecipitation, lymphocyte, chronic myeloid leukemia cell, PMID 12524539
Cleavage reaction involving ANP32A and GZMA (protein cleavage; GZMA as enzyme, ANP32A as enzyme target). protease assay, lymphocyte, chronic myeloid leukemia cell, PMID 9647220
Cleavage reaction involving APEX1 and GZMA (protein cleavage; GZMA as enzyme, APEX1 as enzyme target). protease assay, PMID 12524539
Cleavage reaction involving GZMA and HIST1H1E (protein cleavage; GZMA as enzyme, HIST1H1E as enzyme target). protease assay, PMID 11060286; enzymatic study, PMID 11060286
Cleavage reaction involving GZMA and HNRNPK (protein cleavage; GZMA as enzyme, HNRNPK as enzyme target). protease assay, PMID 19059912
Cleavage reaction involving GZMA and Ndufs3 (protein cleavage; GZMA as enzyme, Ndufs3 as enzyme target). protease assay, PMID 18485875
Cleavage reaction involving GZMA and SET (protein cleavage; GZMA as enzyme, SET as enzyme target). protease assay, PMID 11555662; protease assay, PMID 9256474; protease assay, T cell, T-lymphocyte cell line, PMID 19059912; enzymatic study, PMID 11555662
Cleavage reaction involving XRCC6 and GZMA (protein cleavage; GZMA as enzyme, XRCC6 as enzyme target). protease assay, PMID 16440001
Complex of 3 interactors (physical association). coimmunoprecipitation, PMID 10666226
GZMA interacts with HSPB2 (physical association). anti tag coimmunoprecipitation, lymphocyte, chronic myeloid leukemia cell, PMID 9647220
GZMA interacts with NR3C1 (physical association). chromatin immunoprecipitation assays, pre-B cell, acute lymphoblastic leukemia cell line, PMID 17180578
GZMA interacts with SERPINC1 (physical association). coimmunoprecipitation, PMID 10666226; solid phase assay, PMID 10666226
GZMA interacts with SET (physical association). coimmunoprecipitation, PMID 11555662; coimmunoprecipitation, lymphocyte, chronic myeloid leukemia cell, PMID 9256474
GZMA interacts with XRCC5 (physical association). coimmunoprecipitation, epithelial cell, cervical cancer cell line, PMID 16440001; pull down, PMID 16440001; affinity chromatography technology, PMID 16440001
GZMA physically associates with GZMA (physical association). comigration in non denaturing gel electrophoresis, PMID 10666226; x-ray crystallography, PMID 12819769; comigration in non denaturing gel electrophoresis, natural killer cell, lymphoma cell line, PMID 18951048; comigration in non denaturing gel electrophoresis, PMID 19059912
XRCC6 interacts with GZMA (physical association). coimmunoprecipitation, epithelial cell, cervical cancer cell line, PMID 16440001; pull down, PMID 16440001; affinity chromatography technology, PMID 16440001